FCGR1BP (Homo sapiens): relations recorded in Comparative Toxicogenomics Database

FCGR1BP is affected by all-trans-retinoic acid [PMID 33167477]; bisphenol A [PMID 31715268]; cisplatin [PMID 27594783]; maleic acid [PMID 28392987]; nickel atom [PMID 23195993, 24768652, 25583101]; paracetamol [PMID 29067470].